Pathway: L-proline biosynthesis
Organism: Streptococcus pyogenes serotype M3 (strain ATCC BAA-595 / MGAS315)

Class: Amino-acid biosynthesis

Sub-pathway: L-glutamate 5-semialdehyde from L-glutamate
Step 1 of 2: Glutamate 5-kinase, gene proB (SpyM3_1407), UniProt P0DD22, EC 2.7.2.11
  L-glutamate + ATP = L-glutamyl 5-phosphate + ADP [RHEA:14877]
  Location: Cytoplasm
  Evidence for the pathway: by sequence model
Step 2 of 2: Gamma-glutamyl phosphate reductase, gene proA (SpyM3_1406), UniProt P0DD20, EC 1.2.1.41
  L-glutamate 5-semialdehyde + phosphate + NADP(+) = L-glutamyl 5-phosphate + NADPH + H(+) [RHEA:19541]
  Location: Cytoplasm
  Evidence for the pathway: by sequence model
